Shootin-1 (gene SHTN1, UniProt A0MZ66, HMDBP14122); also called Shootin1

Organism: Homo sapiens
Specific function: Involved in the generation of internal asymmetric signals required for neuronal polarization and neurite outgrowth. Mediates netrin-1-induced F-actin-substrate coupling or 'clutch engagement' within the axon growth cone through activation of CDC42, RAC1 and PAK1-dependent signaling pathway, thereby converting the F-actin retrograde flow into traction forces, concomitantly with filopodium extension and axon outgrowth. Plays a role in cytoskeletal organization by regulating the subcellular localization of phosphoinositide 3-kinase (PI3K) activity at the axonal growth cone. Plays also a role in regenerative neurite outgrowth. In the developing cortex, cooperates with KIF20B to promote both the transition from the multipolar to the bipolar stage and the radial migration of cortical neurons from the ventricular zone toward the superficial layer of the neocortex. Involved in the accumulation of phosphatidylinositol 3,4,5-trisphosphate (PIP3) in the growth cone of primary hippocampal neurons.

Associated metabolites
Phosphatidylinositol 3,4,5-trisphosphate

Gene Ontology
Biological process: neuron projection morphogenesis; Ras protein signal transduction; positive regulation of neuron migration; positive regulation of axon extension; substrate-dependent cell migration, cell extension; regulation of establishment of cell polarity; netrin-activated signaling pathway; endoplasmic reticulum polarization; cytoplasmic actin-based contraction involved in cell motility; Cdc42 protein signal transduction; actin filament bundle retrograde transport; axonogenesis
Cellular component: cell leading edge; axonal growth cone; cytoplasm; growth cone; microtubule cytoskeleton; perinuclear region of cytoplasm; perikaryon; microtubule; microtubule associated complex; axon; filopodium; lamellipodium
Molecular function: identical protein binding; kinesin binding; actin filament binding; cadherin binding

References
PMID 14702039, PMID 15489334, PMID 18669648, PMID 19690332, PMID 19413330, PMID 15164054, PMID 16964243, PMID 17974005, PMID 10997877, PMID 20068231, PMID 23186163, PMID 21269460, PMID 24275569, PMID 21406692, PMID 17030985